microRNA: hsa-miR-10b-3p
Species: Homo sapiens
Database: DIANA-TarBase

Experimentally supported targets (92):
HLA-E, MAFG, ZNF300, RAD23B, KLF6, PUM2, TMCC1, ARHGAP21, SHISA5, SET, SCN2A, ETF1, TMOD1, TSC22D1, PHLPP2, MRFAP1, THUMPD1, ROCK2, RNF111, CHD9, ARMC1, AHNAK, SF1, UGCG, CYTH3,
ACSL4, CD276, HIF1AN, PALM2AKAP2, ZNF282, ZNF629, CLPX, DENND4A, YWHAE, NUP133, FBN1, IL13RA1, MOB1A, RBM25, FBRSL1, G6PC1, HIF1A, CALU, NUCKS1, FNDC3B, GID8, SRRM2, LPAR1, EPS8, YES1,
SH3PXD2A, ZNF217, CS, ATXN7, CCDC117, DST, DTX3L, PRPF3, TMEM248, APH1A, KDM2B, SF3B1, INHBA, PSMD1, TMEM86A, MNT, BICD2, GNG12, GFPT1, WDFY3, APH1B, AAK1, TBL1XR1, INTS15, CCT5,
PPP1CB, RIF1, ZBTB41, HNRNPA3, PRR14L, PGM3, CA12, PRPF40A, VWDE, MDM4, ZNF445, ITPRID2, CCDC88A, KMT2D, CALM3, HLA-B, MME
